Cathine
KEGG drug group DG00106

Class
Gastrointestinal agent
DG01705  Anoretic
DG01704  Phenethylamine anorexic

Members
D07627  Cathine (INN)
D07628  Cathine hydrochloride

Comment
ATC code: A08AA07
